PNCK (Homo sapiens): relations recorded in Comparative Toxicogenomics Database
Gene-to-gene relations here were derived automatically, often by joining two papers through a shared chemical. They need not mean that one gene acts on the other.

PNCK controls expression of NQO1 [PMID 21479225].
PNCK has its expression controlled by NOG [PMID 27188386].
PNCK is affected by 5-aza-2'-deoxycytidine [PMID 23300844]; Aflatoxin B2 alpha [PMID 30157460]; Licochalcone B [PMID 33647349]; S-(1,2-dichlorovinyl)-L-cysteine [PMID 35811015]; acrylamide [PMID 32763439]; aflatoxin B1 [PMID 30157460]; benzo[a]pyrene [PMID 27901495]; bis(2-ethylhexyl) phthalate [PMID 31163220]; bisphenol A [PMID 30903817]; cisplatin [PMID 23300844]; dioxygen [PMID 26516004]; dorsomorphin [PMID 27188386]; lead(0) [PMID 28903495]; lipopolysaccharide [PMID 35811015]; methylmercury chloride [PMID 28001369]; phenylmercury acetate [PMID 26272509, 27188386]; sulforaphane [PMID 31838189]; testosterone [PMID 33359661]; trichostatin A [PMID 26272509, 27188386]; valproic acid [PMID 26272509, 27188386, 29154799].